Essential genes of parasitic apicomplexa - P. falciparum (part 2 of 2)

Organism: Plasmodium falciparum 3D7
Source: Malaria Parasite Metabolic Pathways (MPMP)

Proteins in the map (part 2 of 2):
- PF3D7_1119500: AP-4 complex subunit mu, putative
- PF3D7_1120100: phosphoglycerate mutase, putative
- PF3D7_1120500: tRNA nucleotidyltransferase, putative
- PF3D7_1120600: ddrgk domain-containing protein, putative
- PF3D7_1121700: ABC transporter F family member 2 protein GCN20
- PF3D7_1123100: calcium-dependent protein kinase 7
- PF3D7_1123200: F-box protein FBXL2, putative
- PF3D7_1123300: RING zinc finger protein, putative
- PF3D7_1123400: eukaryotic peptide chain release factor GTP-binding subunit, putative, erf3
- PF3D7_1124700: GrpE protein homolog, mitochondrial, putative
- PF3D7_1125400: mitochondrial import inner membrane translocase subunit TIM44, putative
- PF3D7_1125800: kelch domain-containing protein, putative
- PF3D7_1126000: threonine--tRNA ligase
- PF3D7_1126600: steryl ester hydrolase, putative
- PF3D7_1128400: geranylgeranyl pyrophosphate synthase, putative
- PF3D7_1128500: Fe-S cluster assembly factor hcf101, putative
- PF3D7_1128700: GPI-anchor transamidase
- PF3D7_1129200: 26S proteasome regulatory subunit RPN7, putative
- PF3D7_1129300: conserved Plasmodium protein, unknown function
- PF3D7_1129400: RNA (cytosine-C(5))-methyltransferase, putative
- PF3D7_1129500: A/G-specific adenine glycosylase, putative
- PF3D7_1130400: 26S protease regulatory subunit 6A, putative
- PF3D7_1130700: structural maintenance of chromosomes protein 1, putative
- PF3D7_1132400: conserved Plasmodium membrane protein, unknown function
- PF3D7_1133800: RNA (uracil-5-)methyltransferase, putative
- PF3D7_1134400: conserved Plasmodium protein, unknown function
- PF3D7_1134700: DNA-directed RNA polymerase I subunit RPA2, putative
- PF3D7_1135600: condensin-2 complex subunit d3, putative
- PF3D7_1135900: 3-oxo-5-alpha-steroid 4-dehydrogenase, putative
- PF3D7_1136300: tudor staphylococcal nuclease
- PF3D7_1136500: casein kinase 1
- PF3D7_1136700: armadillo-interacting protein aip
- PF3D7_1137100: ribosomal protein s9, mitochondrial, putative
- PF3D7_1139100: RNA-binding protein, putative
- PF3D7_1139500: AAA family ATPase, putative
- PF3D7_1139700: adrenodoxin reductase, putative
- PF3D7_1142700: methyltransferase, putative
- PF3D7_1142800: ATP synthase-associated protein, ATPTG6
- PF3D7_1143000: alpha/beta hydrolase, putative
- PF3D7_1143800: oocyst capsule protein cap93
- PF3D7_1144400: conserved Plasmodium protein, unknown function
- PF3D7_1144500: SUMO-activating enzyme subunit 1
- PF3D7_1145200: serine/threonine protein kinase, putative
- PF3D7_1146800: conserved Plasmodium protein, unknown function
- PF3D7_1201800: COX19 cytochrome c oxidase assembly protein, putative
- PF3D7_1203700: nucleosome assembly protein
- PF3D7_1204600: cytidine deaminase, putative
- PF3D7_1205100: O-phosphoseryl-tRNA(Sec) selenium transferase, putative
- PF3D7_1205600: tetratricopeptide repeat protein, putative
- PF3D7_1206200: eukaryotic translation initiation factor 3 subunit C, putative
- PF3D7_1206500: Tat binding protein 1(TBP-1)-interacting protein, putative
- PF3D7_1206600: DNA-directed RNA polymerase III subunit RPC2, putative
- PF3D7_1206700: eukaryotic translation initiation factor 5, putative
- PF3D7_1207500: RNA-binding protein, putative
- PF3D7_1208400: amino acid transporter, putative
- PF3D7_1209600: porphobilinogen deaminase
- PF3D7_1210000: 50S ribosomal protein L1, apicoplast, putative
- PF3D7_1210900: GPI mannosyltransferase I
- PF3D7_1211600: lysine-specific histone demethylase 1, putative
- PF3D7_1212100: peripheral plastid protein 1, putative
- PF3D7_1213800: prolyl-tRNA synthetase proline--tRNA ligase
- PF3D7_1214100: GPI ethanolamine phosphate transferase 3, putative
- PF3D7_1215900: serpentine receptor 10, PfSr10
- PF3D7_1216000: serine--tRNA ligase, putative
- PF3D7_1216900: DNA-binding chaperone, putative
- PF3D7_1217100: meiotic recombination protein SPO11, putative
- PF3D7_1217200: multiple rna-binding domain-containing protein 1
- PF3D7_1217300: GTP-binding protein ENGA
- PF3D7_1218400: triose or hexose phosphate/phosphate translocator, putative
- PF3D7_1218600: arginine-tRNA ligase; arginyl-tRNA synthetase
- PF3D7_1218800: secreted ookinete protein, putative
- PF3D7_1220100: pre-mRNA-processing factor 17, putative
- PF3D7_1221400: inner membrane complex protein 1h, putative
- PF3D7_1221800: conserved Plasmodium protein, unknown function
- PF3D7_1222300: endoplasmin, putative
- PF3D7_1222600: AP2 domain transcription factor AP-G
- PF3D7_1223700: vacuolar iron transporter. VIT
- PF3D7_1223800: citrate/oxoglutarate carrier protein, putative
- PF3D7_1223900: 50S ribosomal protein L24, putative
- PF3D7_1224000: GTP cyclohydrolase I
- PF3D7_1224300: polyadenylate-binding protein 1, putative
- PF3D7_1225200: DNA-binding protein, putative
- PF3D7_1225700: vac14 domain-containing protein, putative
- PF3D7_1225800: ubiquitin-activating enzyme E1
- PF3D7_1226600: proliferating cell nuclear antigen 2
- PF3D7_1226700: U3 small nucleolar RNA-interacting protein 2, putative
- PF3D7_1227200: potassium channel K1
- PF3D7_1227900: RNA pseudouridylate synthase, putative
- PF3D7_1228100: leucine-rich repeat protein
- PF3D7_1228400
- PF3D7_1229500: T-complex protein 1 subunit gamma
- PF3D7_1230600: RNA cytosine C(5)-methyltransferase, putative
- PF3D7_1231100: ras-related protein Rab-2
- PF3D7_1232100: 60 kDa chaperonin
- PF3D7_1232700: Nd9 protein
- PF3D7_1233000: elongation factor G
- PF3D7_1233300: pentatricopeptide repeat domain-containing protein, putative
- PF3D7_1233900: sentrin-specific protease 1
- PF3D7_1237100
- PF3D7_1239900: vacuolar protein sorting-associated protein 16, putative
- PF3D7_1240000: 3-hydroxyisobutyryl-CoA hydrolase, putative
- PF3D7_1241600: S-adenosylmethionine mitochondrial carrier protein, SAMC
- PF3D7_1243000: syntaxin-16, putative
- PF3D7_1244000: glucose inhibited division protein a homologue, putative
- PF3D7_1245400: 50S ribosomal protein L3, mitochondrial, putative
- PF3D7_1246500: methyltransferase, putative
- PF3D7_1246800: signal recognition particle receptor subunit beta, putative
- PF3D7_1247300: GPI mannosyltransferase 2, putative
- PF3D7_1248100: methyltransferase, putative
- PF3D7_1249300: protein phosphatase PPM4, putative
- PF3D7_1250300: vacuolar protein sorting-associated protein 26, putative
- PF3D7_1250800: DNA repair protein rhp16, putative
- PF3D7_1302800: 40S ribosomal protein S7, putative
- PF3D7_1303200: SNARE protein, putative
- PF3D7_1304000: condensin complex subunit 2, putative, caph
- PF3D7_1304100: DNA ligase I
- PF3D7_1304200: CorA-like Mg2+ transporter protein, putative, MIT2
- PF3D7_1305000: MCL1 domain-containing protein, putative
- PF3D7_1305200: AP2 domain transcription factor, putative
- PF3D7_1306300: SAM dependent methyltransferase, putative
- PF3D7_1306400: 26S protease regulatory subunit 10B, putative; 26S proteasome AAA-ATPase subunit RPT4, putative
- PF3D7_1306600: V-type proton ATPase subunit H, putative
- PF3D7_1306800: RED-like protein, putative
- PF3D7_1306900: U1 small nuclear ribonucleoprotein A, putative
- PF3D7_1307000: exosome complex component RRP40, putative
- PF3D7_1307200: DnaJ protein, putative
- PF3D7_1309300: U4/U6 small nuclear ribonucleoprotein PRP3, putative
- PF3D7_1309400: HORMA domain protein, putative
- PF3D7_1309700: vacuolar protein sorting-associated protein 18, putative
- PF3D7_1309800: homeobox-like domain-containing protein, putative
- PF3D7_1310600: ras-related protein Rab-5B secretory complex protein 61 alpha
- PF3D7_1311200: transducin beta-like protein tbl1, putative
- PF3D7_1311400: AP-1 complex subunit mu-1
- PF3D7_1311500: 26S protease regulatory subunit 7, putative; 26S proteasome AAA-ATPase subunit RPT1, putative
- PF3D7_1311900: V-type proton ATPase catalytic subunit A
- PF3D7_1312000: malonyl CoA-acyl carrier protein transacylase precursor
- PF3D7_1312400: translation initiation factor IF-2, putative
- PF3D7_1312900: eukaryotic translation initation factor 4 gamma
- PF3D7_1313600: clu domain-containing protein, putative
- PF3D7_1313900: ankyrin-repeat protein, putative
- PF3D7_1314500: transmembrane emp24 domain-containing protein, putative
- PF3D7_1314800: ubiquitin-like protein, putative
- PF3D7_1315100: serine/threonine protein kinase PK9
- PF3D7_1316000: protein kinase, putative
- PF3D7_1316100: inositol polyphosphate kinase, putative
- PF3D7_1316800: protein transport protein SEC20, putative
- PF3D7_1316900: conserved Plasmodium protein, unknown function
- PF3D7_1317100: DNA replication licensing factor MCM4
- PF3D7_1318800: translocation protein SEC63
- PF3D7_1319400: conserved protein, unknown function
- PF3D7_1320300: conserved Plasmodium protein, unknown function
- PF3D7_1320800: dihydrolipoyllysine-residue succinyltransferase component of 2-oxoglutarate dehydrogenase complex
- PF3D7_1321700: splicing factor 1
- PF3D7_1321800: protein transport protein SFT2, putative
- PF3D7_1322900: conserved Plasmodium protein, unknown function
- PF3D7_1323000: beta-hydroxyacyl-ACP dehydratase
- PF3D7_1323100: 60S ribosomal protein L6, putative
- PF3D7_1324700: SNARE protein, putative
- PF3D7_1324800: dihydrofolate synthase/folylpolyglutamate synthase
- PF3D7_1326300: RNA-binding protein, putative
- PF3D7_1326400: translation initiation factor eIF-2B subunit gamma, putative
- PF3D7_1327100: conserved Plasmodium protein, unknown function
- PF3D7_1328800: transcriptional regulatory protein sir2a
- PF3D7_1329000: DNA-directed RNA polymerase III subunit RPC1, putative
- PF3D7_1329300: chromatin assembly factor 1 subunit, putative
- PF3D7_1330400: ER lumen protein retaining receptor 1, putative
- PF3D7_1331300: signal peptidase complex catalytic subunit SEC11
- PF3D7_1331400: CPW-WPC family protein
- PF3D7_1331600: 3-hydroxyacyl-coa dehydratase deh
- PF3D7_1331700: glutamine--tRNA ligase, putative
- PF3D7_1332000: syntaxin, Qa-SNARE family
- PF3D7_1332200: conserved Plasmodium protein, unknown function
- PF3D7_1333000: 20 kDa chaperonin
- PF3D7_1333300: transmembrane emp24 domain-containing protein, putative
- PF3D7_1333400: ammecr1 domain-containing protein, putative
- PF3D7_1337000: mitochondrial intermediate peptidase, putative
- PF3D7_1337300: exoribonuclease, putative
- PF3D7_1337800: calcium-dependent protein kinase 5, CDPK5
- PF3D7_1338400: sprt-like domain-containing protein, putative
- PF3D7_1338800: CPW-WPC family protein
- PF3D7_1340100: exosome complex component RRP42, putative
- PF3D7_1340600: RNA lariat debranching enzyme, putative
- PF3D7_1340700: ras-related protein Rab-11B
- PF3D7_1341200: 60S ribosomal protein L18, putative
- PF3D7_1341500: inner membrane complex suture component, putative
- PF3D7_1342000: 40S ribosomal protein S6
- PF3D7_1343400: DNA repair protein RAD5, putative
- PF3D7_1343900: U4/U6 small nuclear ribonucleoprotein PRP4, putative
- PF3D7_1344600: lipoyl synthase
- PF3D7_1346000: dynactin subunit 2, putative
- PF3D7_1346200: nuclear import protein MOG1, putative
- PF3D7_1347600: conserved Plasmodium protein, unknown function
- PF3D7_1348300: elongation factor Tu, putative
- PF3D7_1348700: WD repeat-containing protein 16, putative
- PF3D7_1349200: glutamate--tRNA ligase, putative
- PF3D7_1352100: ABC transporter B family member 6, putative, ABCB6
- PF3D7_1352800: vacuolar fusion protein MON1, putative
- PF3D7_1353600: ER lumen protein retaining receptor
- PF3D7_1354300: large subunit rRNA methyltransferase, putative
- PF3D7_1354800: metacaspase 1
- PF3D7_1355100: DNA replication licensing factor MCM6
- PF3D7_1355500: serine/threonine protein phosphatase 5
- PF3D7_1355700: NLI interacting factor-like phosphatase, putative
- PF3D7_1356400: phosphatase 2A regulatory subunit-related protein, putative
- PF3D7_1357800: T-complex protein 1 subunit delta, tcp-1-delta
- PF3D7_1359200: high mobility group protein B4, putative
- PF3D7_1359300: exosome complex exonuclease RRP44
- PF3D7_1360200: ER membrane protein complex subunit 3, putative EMC3
- PF3D7_1360700: E3 SUMO-protein ligase PIAS, putative
- PF3D7_1360800: falcilysin
- PF3D7_1361700: cytochrome c oxidase subunit 2a, putative
- PF3D7_1361800: glideosome-associated connector
- PF3D7_1362200: RuvB-like helicase 3
- PF3D7_1363500: CCR4 domain-containing protein 2, putative
- PF3D7_1363700: apicoplast minus rescue 1
- PF3D7_1364800: DNA-directed RNA polymerases I, II, and III subunit RPABC1, putative
- PF3D7_1365400: adenylyltransferase and sulfurtransferase uba4, putative
- PF3D7_1365600: DNA topoisomerase 6 subunit b, putative
- PF3D7_1365700: SNARE associated Golgi protein, putative
- PF3D7_1366600: signal recognition particle receptor alpha subunit
- PF3D7_1367100: U1 small nuclear ribonucleoprotein 70 kda homolog, putative
- PF3D7_1367200: clamp domain-containing protein, putative
- PF3D7_1367500: NADH-cytochrome b5 reductase, putative
- PF3D7_1367700: alanine--tRNA ligase
- PF3D7_1368200: ABC transporter E family member 1, putative
- PF3D7_1369000: glycosylphosphatidylinositol anchor attachment 1 protein, putative
- PF3D7_1402200: cytochrome c oxidase subunit apicox19, putative, apicox19
- PF3D7_1405600: ribonucleoside-diphosphate reductase small chain, putative
- PF3D7_1406700: vacuolar protein sorting-associated protein 29
- PF3D7_1406900: radical SAM protein, putative
- PF3D7_1407100: rRNA 2'-O-methyltransferase fibrillarin, putative
- PF3D7_1407700: conserved Plasmodium protein, unknown function
- PF3D7_1408900: tRNA-dihydrouridine synthase, putative
- PF3D7_1409100: aldo-keto reductase, putative
- PF3D7_1409300: DNA damage-inducible protein 1
- PF3D7_1409400: conserved Plasmodium membrane protein, unknown function
- PF3D7_1409900: cytidine diphosphate-diacylglycerol synthase
- PF3D7_1410200: CTP synthase
- PF3D7_1411300
- PF3D7_1411400: plastid replication-repair enzyme
- PF3D7_1412400: 1-phosphatidylinositol-3-phosphate 5-kinase
- PF3D7_1412600: deoxyhypusine synthase
- PF3D7_1412800: peptide N-myristoyltransferase glycylpeptide N-tetradecanoyltransferase
- PF3D7_1414900: ATP-dependent protease, putative
- PF3D7_1417500: H/ACA ribonucleoprotein complex subunit 4, putative
- PF3D7_1417800: DNA replication licensing factor MCM2
- PF3D7_1420400: glycine--tRNA ligase
- PF3D7_1420600: pantothenate kinase 1
- PF3D7_1421000: dix domain-containing protein, putative
- PF3D7_1421400: DNA-directed RNA polymerase III subunit RPC6, putative
- PF3D7_1423200: peptidyl-prolyl cis-trans isomerase
- PF3D7_1423300: serine/threonine protein phosphatase 7
- PF3D7_1423600: calcium-dependent protein kinase, putative
- PF3D7_1425500
- PF3D7_1426300: dynein intermediate chain, putative
- PF3D7_1429000: protein archease, putative
- PF3D7_1429100: ribosomal protein l15, apicoplast, putative
- PF3D7_1429800: coatamer beta subunit, putative
- PF3D7_1430400: conserved Plasmodium protein, unknown function
- PF3D7_1431000: ribosomal protein L17, mitochondrial, putative
- PF3D7_1432800: hp12 protein homolog, putative
- PF3D7_1434300: Hsp70/Hsp90 organizing protein
- PF3D7_1435200: conserved Plasmodium protein, unknown function
- PF3D7_1435400: ER membrane protein complex subunit 4,
- PF3D7_1436000: glucose-6-phosphate isomerase
- PF3D7_1436500: GTP-binding protein, putative
- PF3D7_1437000: N-acetyltransferase, putative
- PF3D7_1437200: ribonucleoside-diphosphate reductase large subunit, putative
- PF3D7_1437400: pantothenate kinase 2
- PF3D7_1437800: 41-2 protein antigen precursor trafficking protein particle complex subunit 5, putative
- PF3D7_1438100: secretory complex protein 62
- PF3D7_1438500: cleavage and polyadenylation specificity factor subunit 3, putative
- PF3D7_1438700: DNA primase small subunit
- PF3D7_1439700: leucine carboxyl methyltransferase, putative
- PF3D7_1439800: vesicle-associated membrane protein, putative
- PF3D7_1439900: triosephosphate isomerase
- PF3D7_1440300: delta-aminolevulinic acid dehydratase porphobilinogen synthase, HemB
- PF3D7_1440400: zinc finger protein, putative
- PF3D7_1441200: 60S ribosomal protein L1, putative
- PF3D7_1442200: GTP-binding protein yiha2
- PF3D7_1443000: serine/threonine protein kinase
- PF3D7_1443500: poly(A)-specific ribonuclease PARN, putative
- PF3D7_1443900: heat shock protein 90, putative
- PF3D7_1445100: histidine--tRNA ligase, putative
- PF3D7_1445300: ribosomal protein S29, mitochondrial, putative
- PF3D7_1445400: protein serine/threonine kinase-1
- PF3D7_1445600: RNA-binding protein, putative
- PF3D7_1446900: glutaminyl-peptide cyclotransferase, putative
- PF3D7_1447200: conserved Plasmodium protein, unknown function
- PF3D7_1447700: conserved Plasmodium protein, unknown function
- PF3D7_1448600: SNARE protein, putative
- PF3D7_1448800: Appr-1-p processing domain protein
- PF3D7_1449100: CLASP domain-containing protein, putative
- PF3D7_1450700
- PF3D7_1450800: conserved Plasmodium protein, unknown function
- PF3D7_1450900: acetyl-CoA acetyltransferase, putative
- PF3D7_1451100: elongation factor 2
- PF3D7_1452500: syntaxin-6, putative
- PF3D7_1453500: NAD(P) transhydrogenase, putative, nth
- PF3D7_1454400: aminopeptidase P
- PF3D7_1454600: ribosomal protein S11, mitochondrial, putative
- PF3D7_1455400: hemolysin III
- PF3D7_1455500: AP-1 complex subunit gamma, putative
- PF3D7_1455600: ferlin, putative
- PF3D7_1455700: conserved Plasmodium protein, unknown function
- PF3D7_1455900: polyprenol reductase
- PF3D7_1457300: conserved Plasmodium protein, unknown function
- PF3D7_1458300: alpha/beta hydrolase, putative
- PF3D7_1459000: ATP-dependent RNA helicase DBP5
- PF3D7_1459100: GTP-binding protein, putative
- PF3D7_1459600: AP-4 complex accessory subunit tepsin, putative
- PF3D7_1461900: valine--tRNA ligase, putative
- PF3D7_1462700: cytochrome c1, heme protein, mitochondrial, putative, CYTC1
- PF3D7_1462800: glyceraldehyde-3-phosphate dehydrogenase
- PF3D7_1463300: DNA polymerase alpha subunit B, putative
- PF3D7_1463400: DNA-directed RNA polymerase III subunit RPC4, putative
- PF3D7_1464000: YL1 nuclear protein, putative
- PF3D7_1464700: ATP synthase (C/AC39) subunit, putative
- PF3D7_1465200: mediator of RNA polymerase II transcription subunit 4
- PF3D7_1465300: tRNA 3'-trailer sequence RNase, putative
- PF3D7_1465500: potassium channel K2
- PF3D7_1467300: 1-deoxy-D-xylulose 5-phosphate reductoisomerase
- PF3D7_1469700: mediator of RNA polymerase II transcription subunit 6, putative
- PF3D7_1470600: RAP21
- PF3D7_1470900: proteasome subunit beta type-2, putative
- PF3D7_1471500: transmembrane protein 43, putative
- PF3D7_1473100: GTPase-activating protein, putative
- PF3D7_1473400: conserved Plasmodium protein, unknown function
- PF3D7_1473900: conserved Plasmodium protein, unknown function
- PF3D7_1474300: DNA repair metallo-beta-lactamase protein, putative
- PF3D7_1474800: proteasome subunit alpha type-1, putative
- PF3D7_1475300: COX11 cytochrome c oxidase assembly protein putative
